Drug: Giminabant (USAN/INN)
KEGG drug D10314

Properties
  Formula: C26H22Cl2N4
  Exact mass: 460.1222
  Mol weight: 461.38

Efficacy
  Antiobesity, Cannabinoid receptor inverse agonist

Class
  Gastrointestinal agent
  DG01705  Anoretic
  DG01754  Cannabinoid receptor inverse agonist

Classification
  Drug groups > Gastrointestinal agent > DG01705  Anoretic > DG01754  Cannabinoid receptor inverse agonist

Comment
  Treatment of obesity

Cross-references
  CAS: 890033-57-5
  PubChem: 163312344
